Functional roles, each with the reactions it catalyses.

Ferrous iron transport peroxidase EfeB
  Fe+3 [outside] <=> Fe+3 [inside] (rxn05292)

These steps belong to the SEED subsystem Cryptic ferrous iron transporter EfeUOB.
Class: Membrane Transport